One subsystem of Staphylococcus aureus N315 (BioModels MODEL2007150001), a genome-scale metabolic model of Staphylococcus aureus: 3 reactions.
The model assigns no subsystems; reactions are grouped by the KEGG pathway of their KEGG reaction, so a group may be only a fragment of its pathway.

- 3-Methylsalicylate + Oxygen + NADH + H+ ⇌ 2,3-Dihydroxytoluene + NAD+ + CO2 + H2O in the cytosol. salicylate,NADH:oxygen oxidoreductase (EC 1.14.13.1), no gene assigned.
- 4-Hydroxymethylsalicylate + Oxygen + NADH + H+ ⇌ 4-Hydroxymethylcatechol + NAD+ + H2O + CO2 in the cytosol. salicylate,NADH:oxygen oxidoreductase (EC 1.14.13.1), no gene assigned.
- 4-Methylsalicylate + Oxygen + NADH + H+ ⇌ 4-Methylcatechol + NAD+ + H2O + CO2 in the cytosol. salicylate,NADH:oxygen oxidoreductase (EC 1.14.13.1), no gene assigned.

Subsystem: Naphthalene degradation